A biochemical reaction

## Equation
2 Long-chain alcohol + Oxygen <=> 2 Long-chain aldehyde + 2 H2O

## Compounds
H2O (C00001, H2O)
Oxygen (C00007, O2)
Long-chain alcohol (C00339, CH3OR)
Long-chain aldehyde (C00609, C3H5OR)

The reaction described above: long-chain-alcohol:oxygen oxidoreductase
KEGG reaction R00041

## Enzymes
long-chain-alcohol oxidase (EC 1.1.3.20)
